Ortholog: cytochrome P450 family 1, invertebrate
KEGG ortholog K17814
Symbol: CYP1

## Functional classification
KEGG Orthology (KO) > Brite Hierarchies > Protein families: metabolism > Cytochrome P450
Cytochrome P450 > Cytochrome P450, animal type > CYP1 family

## References
Goldstone JV et al. Cytochrome P450 1 genes in early deuterostomes (tunicates and sea urchins) and vertebrates (chicken and frog): origin and diversification of the CYP1 gene family. Mol Biol Evol 24:2619-31 (2007) doi:10.1093/molbev/msm200
